# Cefprozil (INN)
KEGG drug D07651
Also called: Cefprozil (TN); Cefzil (TN)

Properties
  Formula: C18H19N3O5S
  Exact mass: 389.1045
  Mol weight: 389.43

Efficacy
  Antibacterial, Cell wall biosynthesis inhibitor

Targets
  penicillin binding protein

Pathways of the targets
  Peptidoglycan biosynthesis (ko00550)

Class
  Antibacterial
  DG01710  beta-Lactam antibiotic
  DG01714  Cephalosporin skeleton group
  DG01488  Cephem
  DG01775  Second-generation cephalosporin

Classification
  Anatomical Therapeutic Chemical (ATC) classification > J ANTIINFECTIVES FOR SYSTEMIC USE > J01 ANTIBACTERIALS FOR SYSTEMIC USE > J01D OTHER BETA-LACTAM ANTIBACTERIALS > J01DC Second-generation cephalosporins > J01DC10 Cefprozil
  Drug groups > Antibacterial > DG01710  beta-Lactam antibiotic > DG01714  Cephalosporin skeleton group > DG01488  Cephem > DG00566  Cefprozil
  Drug groups > Antibacterial > DG01775  Second-generation cephalosporin > DG00566  Cefprozil
  Antimicrobials > Antibacterials > Cell wall biosynthesis inhibitor, beta-lactam > Second-generation cephalosporin

Comment
  Same as: C06888
  ATC code: J01DC10
  Chemical structure group: DG00566
  Product (DG00566): D00261<US>

Cross-references
  CAS: 92665-29-7
  PubChem: 51091955
  ChEBI: 3506
  LigandBox: D07651
  NIKKAJI: J363.502C
